SBML model, repository marinaEM/Hipathia_IFN1_Renin-Angiotensin_analysis: 951 (part 2 of 2)

Organism: Homo sapiens

- VWF: level 1 if sa480 = 1; otherwise 0
   inputs: SARS-CoV-2_space_infection_phenotype (activates)
   PMID 32367170
   Von Willebrand (vWF) activity, vWF antigen and FVIII were considerably increased in patients with COVID-19.PMID: 32367170
- C5b-9_space_deposition_phenotype: level 1 if csa32 = 1; otherwise 0
   inputs: C5b-9_complex_endothelium,_space_vascular (csa32) (activates)
   PMID 19362461
   The pulmonary findings of covid-19 cases were accompanied by significant deposits of terminal complement components C5b-9 (membrane attack complex), C4d, and mannose binding lectin (MBL)-associated serine protease (MASP)2, in the microvasculature, consistent with sustained, systemic activation of the complement pathways in covid-19 patients with microvascular injury and thrombosis. PMID: 32299776
- Small_space_peptide: level 1 if sa179 = 1 and sa181 = 1 and sa205 = 0 or sa170 = 1 and sa167 = 1 or sa177 = 1 and sa175 = 1 and sa202 = 0 or sa402 = 1 and sa198 = 1; otherwise 0
   inputs: F8 (activates), Thrombin_blood_active (activates), PROC (inhibits), F12 (activates), KLKB1 (activates), F10 (activates), F9a (activates), Antithrombin (inhibits), Bradykinin (activates), ACE (activates)
   PMID 15746105, PMID 7391081, PMID 864009, PMID 15853774, PMID 11551226, PMID 10969042
   Thrombin catalyzes the proteolytic activation of factor VIII, cleaving two sites in the heavy chain and one site in the light chain of the procofactor. PMID:15746105 Accelerated cleavage of surface-bound radiolabeled HF (Factor XII) was demonstrated after incubation with HFa (FXIIa) but not HFf, indicating that HFa (FXIIa) is the form of active enzyme responsible for autocleavage. PMID: 7391081 The effective contact activation of Hageman factor in plasma requires prekallikrein and HMWK, and that plasmas deficient in either of these proteins do not develop normal clotting, kinin, and fibrinolyt
- Plasminogen: level 1 if csa32 = 1; otherwise 0
   inputs: C5b-9_complex_endothelium,_space_vascular (csa32) (activates)
   PMID 9012652
   Complement C5b-9 increases plasminogen binding and activation on human endothelial cells. PMID: 9012652
- ACE: level 1 if sa503 = 1; otherwise 0
   inputs: aldosterone_simple_molecule_blood (activates)
   PMID 5932931
   Aldosterone significantly increased steady-state ACE mRNA levels and its enzymatic activities via a JAK2-dependent pathway in rat endothelial cells. PMID:15932931
- Kallikrein: level 1 if csa11 = 1 or sa167 = 1 and sa165 = 1; otherwise 0
   inputs: KNG1:KLKB1_complex (activates), KLKB1 (activates), F12a (activates)
   PMID 4627469, PMID 6768384, PMID 21304106
   Factor XIIa converts prekallikrein to kallikrein. PMID: 6768384 Kallikrein digests KNG1 to release bradykinin. PMID: 4627469 Prekallikrein is cleaved by factor XII to form kallikrein, which then cleaves factor XII first to alpha-factor XIIa and then trypsin cleaves it to beta-factor XIIa. Alpha-factor XIIa activates factor XI to factor XIa. PMID:21304106
- F10a: level 1 if sa177 = 1 and sa175 = 1 and sa202 = 0; otherwise 0
   inputs: F10 (activates), F9a (activates), Antithrombin (inhibits)
   PMID 15853774, PMID 11551226
   Factor F9a increases hydrolysis of F10. PMID:11551226 AT-III inhibits thrombin,factors IXa, Xa and XIa. PMID:15853774
- PROC: level 1 if sa480 = 1; otherwise 0
   inputs: SARS-CoV-2_space_infection_phenotype (activates)
   PMID 32302438
   Fibrinogen was increased and D-dimer was dramatically increased. C-reactive protein was increased in covid-19 patients. Factor VIII and von Willebrand factor (n=11) were increased. Antithrombin (n=11) was marginally decreased and protein C (n=11) was increased. PMID: 32302438
- C4a: level 1 if sa363 = 1 and sa459 = 1; otherwise 0
   inputs: C4 (activates), MASP2 (activates)
   PMID 21664989
   C4 complement component was activated by MASP2. PMID:22949645
- F5a: level 1 if sa200 = 1 and csa25 = 0 and sa205 = 0; otherwise 0
   inputs: F5 (activates), Thrombin:Thrombomodulin_complex (inhibits), PROC (inhibits)
   PMID 2322551, PMID 6572921, PMID 6282863
   Human Factor V was activated by Factor X and Thrombin. PMID: 2322551 Complex formation between thrombin and thrombomodulin inhibits both thrombin-catalyzed fibrin formation and factor V activation.PMID: 6282863 PROC inhibits activation of coagulation factor F5a. PMID:6572921
- septal_space_capillary_space_necrosis_phenotype: level 1 if sa388 = 1; otherwise 0
   inputs: C4d_space_deposition_phenotype (activates)
   PMID 19362461
   The C4d deposits in lung transplants were associated with septal capillary necrosis and deposition of IgG, C1q, C3, and or C5b-9. PMID:19362461
- Thrombosis_phenotype_blood: level 1 if sa194 = 1 or sa304 = 1 or sa387 = 1 or sa238 = 1 or sa411 = 1 or sa242 = 1 or sa306 = 1 or sa410 = 1 or sa244 = 1 or csa32 = 1; otherwise 0
   inputs: angiotensin_space_II_simple_molecule (activates), IL8 (activates), C4d (activates), TNF (activates), VWF (activates), IL6 (activates), IL2RA (activates), CRP (activates), IL1B (activates), C5b-9_complex_endothelium,_space_vascular (csa32) (activates)
   PMID 20975035, PMID 27561337, PMID 25573909, PMID 27561337, PMID 3500650, PMID 27561337
   Angiotensin II induced hypertension is accompanied by enhanced microvascular thrombosis in arterioles. PMID:20975035 The effects of IL-1β, IL-6 and IL-8 at low physiological levels, representative of chronic inflammation, by using scanning electron microscopy and thromboelastography were investigated. All three interleukins caused the viscoelastic properties to display an increased hypercoagulability of whole blood and pathology of both erythrocytes and platelets. The most pronounced changes were noted where all three cytokines caused platelet hyper-activation and spreading. PMID: 27561337 Dep
- F11: level 1 if sa165 = 1 and sa181 = 1; otherwise 0
   inputs: F12a (activates), Thrombin_blood_active (activates)
   PMID 21304106, PMID 8631976
   Prekallikrein is cleaved by factor XII to form kallikrein, which then cleaves factor XII first to alpha-factor XIIa and then trypsin cleaves it to beta-factor XIIa. Alpha-factor XIIa activates factor XI to factor XIa. PMID:21304106 F2(Thrombin) increases activation of coagulation factor F11. PMID:8631976
- C4d: level 1 if sa365 = 1 and sa385 = 1 or sa480 = 1 or sa391 = 1; otherwise 0
   inputs: C4b (activates), CFI (activates), SARS-CoV-2_space_infection_phenotype (activates), S (activates)
   PMID 19362461, PMID 32299776, PMID 32299776
   C4 is activated by enzymatic cleavage into C4a and C4b that can bind covalently to proteins or carbohydrates through a thioester bond. C4b is cleaved successively by factor I (CFB) leaving first iC4b and then C4d bound to the membrane. PMID:19362461 Acute respiratory failure and a systemic coagulopathy are critical aspects of the morbidity and mortality characterizing infection with severe acute respiratory distress syndrome-associated coronavirus-2, the etiologic agent of Coronavirus disease 2019 (COVID-19). Skin and lung tissues from 5 patients with severe COVID-19 characterized by respirato
- TAFI: level 1 if sa181 = 1; otherwise 0
   inputs: Thrombin_blood_active (activates)
   PMID 23809134
   TAFI(CPB2 gene) peptidase was activated by thrombin. PMID: 7782309
- MASP1: level 1 if sa362 = 1; otherwise 0
   inputs: MBL2 (activates)
   PMID 11290788
   MBL2 interacts with MASP1. PMID:11290788
- Kininogen: level 1 if csa11 = 1; otherwise 0
   inputs: KNG1:KLKB1_complex (activates)
   PMID 4627469, PMID 6768384
   Factor XIIa converts prekallikrein to kallikrein. PMID: 6768384 Kallikrein digests KNG1 to release bradykinin. PMID: 4627469
- Hypokalemia_phenotype: level 1 if sa503 = 1 or sa480 = 1; otherwise 0
   inputs: aldosterone_simple_molecule_blood (activates), SARS-CoV-2_space_infection_phenotype (activates)
   PMID 32252108, PMID 32525548
   Hypokalemia is found in 9-37% of all cases of PA with a predominance in patients with aldosterone producing adenoma. PMID:32252108 Severe acute respiratory syndrome coronavirus 2 has caused a global outbreak of coronavirus disease 2019 (COVID-19). Severe acute respiratory syndrome coronavirus 2 binds angiotensin-converting enzyme 2 of the rennin-angiotensin system, resulting in hypokalemia. PMID:32525548
- CRP: level 1 if sa480 = 1; otherwise 0
   inputs: SARS-CoV-2_space_infection_phenotype (activates)
   PMID 32171076
   Patients with COVID-19 commonly show higher concentration of CRP. PMID:32171076
- thrombus_space_formation_phenotype: level 1 if sa484 = 1 or sa483 = 0 or sa430 = 1; otherwise 0
   inputs: AGTR1_platelet (activates), MAS1 (inhibits), platelet_space_activation_phenotype (activates)
   PMID 16391415, PMID 18026570, PMID 21789389, PMID 25051961, PMID 19465929
   Angiotensin II via AT1 receptor accelerates arterial thrombosis. PMID:16391415 Ang-(1-7) inhibited thrombus formation in Mas+/+ mice. This effect was abolished in Mas-/-mice. PMID:18026570 Acute or chronic oral treatment with Ang-(1-7)-CyD promoted an antithrombotic effect (measured by thrombus weight; all values are, respectively, untreated vs. treated animals) in spontaneously hypertensive rats (acute: 2.86 ± 0.43 mg vs. 1.14 ± 0.40 mg; chronic: 4.27 ± 1.03 mg vs. 1.39 ± 0.68 mg). This effect was abolished in Mas-knockout mice (thrombus weight in Mas wild-type: 0.76 ± 0.10 mg vs. 0.37 ± 0.02
- C3b: level 1 if (csa26 = 1 or csa35 = 1) and sa252 = 1; otherwise 0
   inputs: C3 (activates), C3b:Bb_complex (activates), C2a:C4b_complex (activates)
   PMID 17395591, PMID 427127
   C3 converting enzyme activity digests C3 into C3a and C3b fragments. PMID; 1244096 C3 convertases, C4b2a and C3bBb, cleave C3 into the anaphylatoxin C3a and C3b. PMID: 17395591
- NR3C2: level 1 if sa509 = 1 or sa519 = 1; otherwise 0
   inputs: aldosterone_simple_molecule_endothelium,_space_vascular (activates), AGTR1_endothelium,_space_vascular (activates)
   PMID 21349712, PMID 7045029
   Alodosterone binds to NR3C receptor. PMID:21349712 The mRNA expression of MR (Nr3c2) in the renal medulla was 40% lower in Agtr1a-/- compared to WT mice, and was unaffected by aldosterone in either group. PMID:27045029
- C5a: level 1 if sa480 = 1 or sa212 = 1 or (csa35 = 1 or csa27 = 1) and sa314 = 1; otherwise 0
   inputs: SARS-CoV-2_space_infection_phenotype (activates), Plasmin (activates), C5 (activates), C2a:C4b_complex (activates), C3b:Bb:C3b_complex (activates)
   PMID 27077125, PMID 30083158, PMID 12878586
   The elevated circulatory levels of C5a were also reported in severe cases of COVID-19. PMCID:PMC7260598 In an arterial thrombosis model, plasminogen activator administration increased C5a levels. PMID: 27077125 The first step requires cleavage of C5 into the small anaphylatoxin C5a and the large fragment C5b by the C5 convertase. PMID: 30083158 Kinetic parameters revealed that the soluble form of the enzyme (C4b,C2a) cleaved C5 at a catalytic rate similar to that of the surface-bound form (EAC1,C4b,C2a). PMID: 12878586 When the density of C3b molecules on the cell surface becomes sufficiently
- F12a: level 1 if sa170 = 1 and sa167 = 1; otherwise 0
   inputs: F12 (activates), KLKB1 (activates)
   PMID 7391081, PMID 864009
   Accelerated cleavage of surface-bound radiolabeled HF (Factor XII) was demonstrated after incubation with HFa (FXIIa) but not HFf, indicating that HFa (FXIIa) is the form of active enzyme responsible for autocleavage. PMID: 7391081 The effective contact activation of Hageman factor in plasma requires prekallikrein and HMWK, and that plasmas deficient in either of these proteins do not develop normal clotting, kinin, and fibrinolytic activities upon exposure to glass. PMID: 864009
- Thrombomodulin: level 1 if sa480 = 1; otherwise 0
   inputs: SARS-CoV-2_space_infection_phenotype (activates)
   The level of Thrombomodulin was higher in COVID-19 patients were higher than health controls, and also higher in the patients with thrombotic disease than without thrombotic disease in whole blood samples. DOI:10.1101/2020.04.25.20077842
- ACE2_endothelium,_space_vascular: level 1 if sa398 = 1 and sa480 = 0; otherwise 0
   inputs: ACE2_blood (activates), SARS-CoV-2_space_infection_phenotype (inhibits)
   PMID 16008552
   The entry of SARS-CoV2 into the cells through membrane fusion markedly down-regulates ACE2 receptors, with loss of the catalytic effect of these receptors at the external site of the membrane. PMID: 32336612 The role of ACE2 active‐site residues was explored by site‐directed mutagenesis. Arg273 was found to be critical for substrate binding such that its replacement causes enzyme activity to be abolished. Although both His505 and His345 are involved in catalysis, it is His345 and not His505 that acts as the hydrogen bond donor/acceptor in the formation of the tetrahedral peptide intermediate.
- aldosterone_simple_molecule_blood: level 1 if sa480 = 1 or sa194 = 1 or sa521 = 1 or sa519 = 1 or sa527 = 1; otherwise 0
   inputs: SARS-CoV-2_space_infection_phenotype (activates), angiotensin_space_II_simple_molecule (activates), K+_ion (activates), AGTR1_endothelium,_space_vascular (activates), ACTH_simple_molecule (activates)
   PMID 173529, PMID 8404594, PMID 32565254
   Aldosterone plasmatic concentration was increased in group of patients with COVID-19 associated acute kindney injury (AKI) compared with COVID-19 patients without AKI. PMID:32565254 The production of aldosterone by isolated canine zona glomerulosa cells was measured after the incubation of cell suspensions with angiotensin II and ACTH, and during changes in extracellular potassium concentration. PMID:173529 The stimulation of aldosterone secretion is mediated via the type 1 AI1 (ATl) receptor coupled to polyphosphoinositidase C, and this response is accompanied by an increase in Ca2+ in human
- PLAT_blood_active: level 1 if sa402 = 1 or (sa402 = 1 or sa194 = 1) and sa225 = 1 and sa224 = 0 and sa400 = 0 and sa205 = 0; otherwise 0
   inputs: Bradykinin (activates), PLAT_blood (activates), SERPINE1 (inhibits), angiotensin_space_II_simple_molecule (activates), angiotensin_space_I-7_simple_molecule (inhibits), PROC (inhibits)
   PMID 9066005, PMID 3124286, PMID 3096399, PMID 12091055, PMID 10373228
   In vivo data suggest that infusion of bradykinin results in an increase in circulating t-PA levels without an effect on PAI-1. PMID: 9066005 Bradykinin stimulates tissue plasminogen activator release in human vasculature. PMID:10373228 Plasminogen activator inhibitor-1 is the Primary inhibitor of tissue-type plasminogen activator in pregnancy plasma. PMID:3124286 Ang II increased PAI-1 and tissue plasminogen activator (t-PA) release, while its metabolite angiotensin-(1-7) (Ang-(1-7)) amino acid fragment decreased them. PMID:12091055 Bovine-activated protein C also decreased PAI activity of who
- aldosterone_simple_molecule_endothelium,_space_vascular: level 1 if sa503 = 1; otherwise 0
   inputs: aldosterone_simple_molecule_blood (activates)
   PMID 8202152
   Aldoscterone was translocated from exreacellular space into cytoplasm. PMID:18202152
- C5b: level 1 if (csa35 = 1 or csa27 = 1) and sa314 = 1; otherwise 0
   inputs: C5 (activates), C2a:C4b_complex (activates), C3b:Bb:C3b_complex (activates)
   PMID 30083158, PMID 12878586
   The first step requires cleavage of C5 into the small anaphylatoxin C5a and the large fragment C5b by the C5 convertase. PMID: 30083158 Kinetic parameters revealed that the soluble form of the enzyme (C4b,C2a) cleaved C5 at a catalytic rate similar to that of the surface-bound form (EAC1,C4b,C2a). PMID: 12878586 When the density of C3b molecules on the cell surface becomes sufficiently high, the existing C3 convertases (C4b2a and C3bBb) gain the ability to cleave C5, leading to formation of C5a and C5b. PMID: 30083158 The first step requires cleavage of C5 into the small anaphylatoxin C5a and
- K+_ion: level 1 if sa531 = 0; otherwise 0
   inputs: Hypokalemia_phenotype (inhibits)
   PMID 32525548
   The patients with COVID-19 were classified as having severe hypokalemia (plasma potassium less then3 mmol/L), hypokalemia (plasma potassium 3-3.5 mmol/L), and normokalemia (plasma potassium more then 3.5 mmol/L). PMID:32525548
- MAS1: level 1 if sa400 = 1; otherwise 0
   inputs: angiotensin_space_I-7_simple_molecule (activates)
   PMID 18026570
   Specific binding of Ang-(1-7) was observed in Mas+/+ mouse platelets. No Ang-(1-7) binding was observed in Mas-/- mice. PMID:18026570
- SERPINE1: level 1 if (sa503 = 1 or sa194 = 1 or sa242 = 1 or sa519 = 1) and sa400 = 0; otherwise 0
   inputs: aldosterone_simple_molecule_blood (activates), angiotensin_space_II_simple_molecule (activates), angiotensin_space_I-7_simple_molecule (inhibits), IL6 (activates), AGTR1_endothelium,_space_vascular (activates)
   PMID 20591974, PMID 8034668, PMID 11983698, PMID 2091055
   Ang II increased PAI-1 and tissue plasminogen activator (t-PA) release, while its metabolite angiotensin-(1-7) (Ang-(1-7)) amino acid fragment decreased them. PMID:12091055 Although IL-6 alone had only a modest effect on PAI-1 expression, in combination with IL-1, it caused a synergistic induction of PAI-1 mRNA accumulation. PMID:8034668 Aldosterone increases expression of PAI-1 in H9c2 cells expressed NR3C2. PMID:20591974 Ang II activates PAI-1 gene expression through the AT1 receptor and involves the calcium-dependent activation of calcineurin and the nuclear translocation of NFAT. PMID:1198
- IL8: level 1 if sa416 = 1 or sa480 = 1; otherwise 0
   inputs: cytokine_space_storm_phenotype (activates), SARS-CoV-2_space_infection_phenotype (activates)
   PMID 32286245
   A meta-analysis on COVID-19 patients was performed, comparing 21 studies, totaling 3377 patients and 33 laboratory parameters. Patients with severe and fatal disease had significantly increased white blood cell (WBC) count, and decreased lymphocyte and platelet counts compared to non-severe disease and survivors. Inflammatory biomarkers such as IL-8, IL2R, IL-1B, IL-6, IL-10 and serum ferritin were highly upregulated in patients with severe and fatal disease. PMID:32286245
- Thrombin_blood: level 1 if sa182 = 1 and csa13 = 1; otherwise 0
   inputs: Prothrombin (activates), F5a:F10a_complex (activates)
   PMID 4430674, PMID 3818642
   Conversion of prothrombin to thrombin catalyzes by F5a-F10a complex. PMID:4430674,PMID:3818642
- Thrombosis_phenotype_human_space_host: level 1 if sa516 = 1 or sa519 = 1; otherwise 0
   inputs: NR3C2 (activates), AGTR1_endothelium,_space_vascular (activates)
   PMID 3165516, PMID 26709040
   Acute administration of aldosterone in rats increased the density of fibrin net and platelet aggregates in clots as well as reduced fibrinolysis. These effects were observed within 10 min and were partially suppressed by eplerenone. Moreover, acute administration of aldosterone in mice enhanced platelet accumulation at the site of endothelial injury induced by laser and increased the area of irreversibly activated platelets in FeCl3-induced thrombus. These results demonstrate that aldosterone acutely affects platelets, coagulation, and fibrinolysis, leading to an enhanced thrombosis. The aldos
- platelet_space_activation_phenotype: level 1 if csa42 = 1 or csa40 = 1; otherwise 0
   inputs: Fibrinogen:GP6_complex (activates), GP6:alpha2beta1:VWF_complex (activates)
   PMID 29472360, PMID 25051961
   Human glycoprotein VI binds to immobilized fibrinogen and show that this contributes to platelet spreading and platelet aggregation under flow. PMID: 29472360 GPVI and α2β1 to primary hemostasis confirm that collagen binding by VWF, GPVI, and α2β1 have major roles in thrombus formation. PMID: 25051961
- D-dimer: level 1 if (sa212 = 1 or sa227 = 1 or sa480 = 1) and sa424 = 1; otherwise 0
   inputs: Fibrin_space_polymer (activates), Plasmin (activates), TAFI (activates), SARS-CoV-2_space_infection_phenotype (activates)
   PMID 29096812, PMID 10574983, PMID 32172226
   D-dimer is generated when the cross-linked fibrinnet work undergoes plasmin-mediated degradation. PMID: 29096812 CBP2 peptidase removes C-terminal lysine residues from fibrin that has already been partially degraded by plasmin. PMID:10574983 The values of D-dimer, fibrin/fibrinogen degradation products (FDP), and fibrinogen (FIB) in all SARS-CoV-2 cases were substantially higher than those in healthy controls. PMID:32172226
- angiotensin_space_II_simple_molecule: level 1 if sa195 = 1 and sa198 = 1 or sa480 = 1 or sa195 = 1; otherwise 0
   inputs: angiotensin_space_I_simple_molecule (activates), ACE (activates), SARS-CoV-2_space_infection_phenotype (activates)
   PMID 10969042, PMID 190881, PMID 32048163, PMID 32048163
   In a classical view, the renin–angiotensin system (RAS) is considered an endocrine system whose active metabolite, the angiotensin II (Ang II), is produced by enzymatic sequential cleavage from the angiotensinogen substratum of hepatic origin. In the bloodstream, the renin, a highly specifi c protease, converts the circulating angiotensinogen into the decapeptide Ang I, which, in turn is converted to Ang II by the angiotensin-converting enzyme (ACE) action. This enzyme also inactivates bradykinin (BK) and is highly found in the endothelial cells membranes of the pulmonary circulation. PMID:190
- Plasmin: level 1 if (sa213 = 1 or sa236 = 1 or sa173 = 1 or sa167 = 1) and sa211 = 1; otherwise 0
   inputs: Plasminogen (activates), PLAT_blood_active (activates), PLAU (activates), F11a (activates), KLKB1 (activates)
   PMID 3850647, PMID 89876, PMID 6539333, PMID 2966802
   XIa can directly activate PG to PL. PMID:89876 Kallikrein activates PG to PL. PMID:3850647 tPA (PLAT) catalysis plasmin formation from plasminogen. PMID:2966802 Urokinase-type plasminogen activater catalyses plasmin formation from plasminogen. PMID:6539333
- C2a: level 1 if sa366 = 1 and sa358 = 1; otherwise 0
   inputs: C2 (activates), MASP1 (activates)
   PMID 10946292
   C2 complement component was activated by MASP1. PMID:10946292
- F9a: level 1 if sa174 = 1 and sa173 = 1; otherwise 0
   inputs: F9 (activates), F11a (activates)
   PMID 9100000
   Factor IX Activation by Factor XIa proceeds without release of a free intermediate. PMID:9100000
- SARS-CoV-2_space_viral_space_entry_phenotype: level 1 if csa37 = 1; otherwise 0
   inputs: ACE2:Spike_complex (activates)
   PMID 32142651
   SARS-2-S exploits ACE2 for entry. SARS-CoV-2 can use TMPRSS2 for S protein priming and camostat mesylate, an inhibitor of TMPRSS2, blocks SARS-CoV-2 infection of lung cells. PMID:32142651
- MASP2_space_deposition_phenotype: level 1 if sa459 = 1; otherwise 0
   inputs: MASP2 (activates)
   PMID 32299776
   Extensive C4d deposition localized to the interalveolar septal capillaries and in microvasculature was then demonstrated in covid-19 patients. PMID: 32299776
- IL6: level 1 if sa416 = 1 or sa480 = 1; otherwise 0
   inputs: cytokine_space_storm_phenotype (activates), SARS-CoV-2_space_infection_phenotype (activates)
   PMID 32286245
   A meta-analysis on COVID-19 patients was performed, comparing 21 studies, totaling 3377 patients and 33 laboratory parameters. Patients with severe and fatal disease had significantly increased white blood cell (WBC) count, and decreased lymphocyte and platelet counts compared to non-severe disease and survivors. Inflammatory biomarkers such as IL-6, IL-10 and serum ferritin were highly upregulated in patients with severe and fatal disease. PMID:32286245
- F11a: level 1 if sa165 = 1 and sa181 = 1; otherwise 0
   inputs: F12a (activates), Thrombin_blood_active (activates)
   PMID 21304106, PMID 8631976
   Prekallikrein is cleaved by factor XII to form kallikrein, which then cleaves factor XII first to alpha-factor XIIa and then trypsin cleaves it to beta-factor XIIa. Alpha-factor XIIa activates factor XI to factor XIa. PMID:21304106 F2(Thrombin) increases activation of coagulation factor F11. PMID:8631976
- AGTR1_platelet: level 1 if sa194 = 1; otherwise 0
   inputs: angiotensin_space_II_simple_molecule (activates)
   PMID 8158359
   Angiotensin II binds to AT1 receptor in human platelets. PMID: 8158359 AT1 receptor activation requires interaction of Phe8 side chain of Ang II with His256, which is achieved by docking the alpha-COOH group of Phe8 to Lys199. PMID: 7499361 The docking of Arg2 of angiotensin II with Asp281 of AT1 receptor is essential for full agonism. PMID: 7759541
- AGTR1_endothelium,_space_vascular: level 1 if sa194 = 1; otherwise 0
   inputs: angiotensin_space_II_simple_molecule (activates)
   PMID 11983698
- apoptosis_phenotype: level 1 if sa390 = 1; otherwise 0
   inputs: C5b-9_space_deposition_phenotype (activates)
   PMID 10807586
   C5b-9 membrane attack complex mediates endothelial cell apoptosis in experimental glomerulonephritis. PMID:10807586
- IL2RA: level 1 if sa416 = 1 or sa480 = 1; otherwise 0
   inputs: cytokine_space_storm_phenotype (activates), SARS-CoV-2_space_infection_phenotype (activates)
   PMID 32286245
   A meta-analysis on COVID-19 patients was performed, comparing 21 studies, totaling 3377 patients and 33 laboratory parameters. Patients with severe and fatal disease had significantly increased white blood cell (WBC) count, and decreased lymphocyte and platelet counts compared to non-severe disease and survivors. Inflammatory biomarkers such as IL-8, IL2R, IL-1B, IL-6, IL-10 and serum ferritin were highly upregulated in patients with severe and fatal disease. PMID:32286245
- MASP2: level 1 if sa480 = 1; otherwise 0
   inputs: SARS-CoV-2_space_infection_phenotype (activates)
   PMID 32299776, PMID 11290788
   MBL2 interacts with MASP2. PMID:11290788 These pulmonary findings were accompanied by significant deposits of terminal complement components C5b-9 (membrane attack complex), C4d, and mannose binding lectin (MBL)-associated serine protease (MASP)2, in the microvasculature, consistent with sustained, systemic activation of the alternative and lectin-based complement pathways. PMID:32299776
- REN: level 1 if sa415 = 1 and sa251 = 1; otherwise 0
   inputs: Prorenin (activates), Kallikrein (activates)
   PMID 692685
   Human urinary kallikrein converts inactive to active renin. PMID: 692685
- C4d_space_deposition_phenotype: level 1 if sa387 = 1; otherwise 0
   inputs: C4d (activates)
   PMID 19362461
   Extensive C4d deposition localized to the interalveolar septal capillaries and in microvasculature was then demonstrated in covid-19 patients. PMID:32299776
- C3a: level 1 if (csa26 = 1 or csa35 = 1) and sa252 = 1; otherwise 0
   inputs: C3 (activates), C3b:Bb_complex (activates), C2a:C4b_complex (activates)
   PMID 17395591, PMID 427127
   C3 converting enzyme activity digests C3 into C3a and C3b fragments. PMID; 1244096 C3 convertases, C4b2a and C3bBb, cleave C3 into the anaphylatoxin C3a and C3b. PMID: 17395591
- C2b: level 1 if sa366 = 1 and sa358 = 1; otherwise 0
   inputs: C2 (activates), MASP1 (activates)
   PMID 10946292
   C2 complement component was activated by MASP1. PMID:10946292
- C4b: level 1 if sa363 = 1 and sa459 = 1; otherwise 0
   inputs: C4 (activates), MASP2 (activates)
   PMID 21664989
   C4 complement component was activated by MASP2. PMID:22949645
- Bradykinin(1-5): level 1 if sa402 = 1 and sa198 = 1; otherwise 0
   inputs: Bradykinin (activates), ACE (activates)
   PMID 10969042
   Bradykinin concentrations and the ratio of bradykinin to its stable metabolite BK1–5 (RPPGF) were significantly increased in patients presenting with angiotensin-converting enzyme (ACE) inhibitor-associated angioedema compared to ACE inhibitor-treated controls. PMID: 30036596 ACE catalyses degradation of Bradykinin in human plasma. PMID:10749699
- platelet_space_aggregation_phenotype: level 1 if sa390 = 1; otherwise 0
   inputs: C5b-9_space_deposition_phenotype (activates)
   PMID 19362461
   The involvement of MAC in the intravascular release of vWf and aggregation of platelets in organ allografts has been demonstrated by experiments in C6 deficient rats. PMID:19362461
- Fibrin_space_polymer: level 1 if sa395 = 1 and sa425 = 1; otherwise 0
   inputs: Fibrin_space_monomer (activates), F13a (activates)
   PMID 29096812, PMID 7577232
   The fibrin monomers spontaneously polymerize end to end in a half-staggered,overlapping manner to form double-strandedfibrin protofibrils. PMID: 29096812 Fibrin strength is enhanced by factor XIIIa, a transglutaminase activatedby thrombin, which cross-links the D domains of adjacentfibrin monomers, as wellas thea-chains of opposing monomers to for D-dimer and a-polymers, respectively. PMID: 7577232
- vascular_space_remodeling_phenotype: level 1 if sa509 = 1; otherwise 0
   inputs: aldosterone_simple_molecule_endothelium,_space_vascular (activates)
   PMID 27045029
   Aldosterone induced aortic and small artery remodeling, impaired endothelium-dependent relaxation in WT mice, and enhanced fibronectin and collagen deposition and vascular inflammation. None of these vascular effects were observed in Agtr1a-/- mice. PMID:27045029